Representation of TLR4-signaling through the MyD88-dependent and MyD88-independent pathways
Should We Inhibit Type I Interferons in Sepsis?  . Tina Mahieu, et al. Infect Immun. 2007 Jan;75(1):22-29. PMC1828403, F1

Representation of TLR4-signaling through the MyD88-dependent and MyD88-independent pathways. The MyD88-independent/TRIF-dependent pathway leads to the induction of IFN-β. IFN-β then binds to the IFNAR complex in an autocrine or paracrine way, leading to activation of ISGF3 and AAF. The former binds to IFN-stimulated response elements of IFN-inducible genes, such as those encoding IRF-7, OAS, and PKR. IRF-7 can bind to promoter elements of the genes encoding IFN-β and IFN-α. The molecules highlighted in yellow are those whose deletion in mice leads to resistance to endotoxemia.

Text mining of the figure suggests these Homo sapiens genes: TLR4, TBK1, TRAF6, STAT2, IRF9, IRF3, TYK2, IFNAR2, IFNAR1, JAK1, MYD88, IRAK1
